Drug: Diphenhydramine tannate (JP19)
KEGG drug D03285
Also called: Restamin A (TN)

[Efficacy]
Antiallergic, H1 receptor antagonist

[Targets]
HRH1

[Pathways of the targets]
Calcium signaling pathway (hsa04020)
Neuroactive ligand-receptor interaction (hsa04080)

[Interactions]
CYP inhibition: CYP2D6
Drug interaction

[Class]
Anti-allergic agent
DG01557  Histamine receptor antagonist
DG01482  Histamine receptor H1 antagonist

[Classification]
Anatomical Therapeutic Chemical (ATC) classification > D DERMATOLOGICALS > D04 ANTIPRURITICS, INCL. ANTIHISTAMINES, ANESTHETICS, ETC. > D04A ANTIPRURITICS, INCL. ANTIHISTAMINES, ANESTHETICS, ETC. > D04AA Antihistamines for topical use > D04AA32 Diphenhydramine
Anatomical Therapeutic Chemical (ATC) classification > R RESPIRATORY SYSTEM > R06 ANTIHISTAMINES FOR SYSTEMIC USE > R06A ANTIHISTAMINES FOR SYSTEMIC USE > R06AA Aminoalkyl ethers > R06AA02 Diphenhydramine
Risk category of Japanese OTC drugs > Second-class OTC drugs > Inorganic and organic chemicals > Diphenhydramine
Drug groups > Anti-allergic agent > DG01557  Histamine receptor antagonist > DG01482  Histamine receptor H1 antagonist > DG00390  Diphenhydramine
Target-based classification of drugs > G Protein-coupled receptors > Rhodopsin family > Histamine > HRH1
Drugs listed in the Japanese Pharmacopoeia > Chemicals

[Comment]
Diphenhydramine derivative
ATC code: D04AA32 R06AA02
Chemical structure group: DG00390
Product (DG00390): D00300<JP> D00669<JP/US> D00520<JP/US>

[Cross-references]
PubChem: 17397437
